RPS6KA2: pathway-derived functional interactions
Reactome functional interaction network. Organism: Homo sapiens.

RPS6KA2 acts on [catalysis, same complex, shared input] AP2A1, AP2A2, AP2B1, AP2M1, AP2S1, CLTA, CLTC, L1CAM, SH3GL2.
RPS6KA2 acts on [catalysis] CEBPB, CREB1, FOS, SRF.
RPS6KA2 is acted on by [catalysis] MAPK1, MAPK15, MAPK3, MAPK6, MAPK7, PDPK1.